Pathway figure: Association of platelets and coagulation system with the complement
Paper: Redox Regulation of Complement Pathway Activation in Aging and Related Diseases. Shirin Ferdowsi, et al. Antioxidants (Basel). 2026 Jan;15(1). PMC12838198, F3
Automatic matches of the figure's words to Homo sapiens gene names (unchecked): FH, C5, C3, TFPI

Caption: Association of platelets and coagulation system with the complement. Upon injury, several platelet and coagulation factors activate resulting in activation of complement components leading to initiation of complement pathways
